A microbial biotransformation rule
Aerobic Likelihood: Neutral
EAWAG-BBD Reaction(s):
- Metamitron (Cc1nnc(-c2ccccc2)c(=O)n1N) + H2O + H2O => 2-(Acetylhydrazinylidene)-2-phenylacetate (CC(=O)N\N=C(/C([O-])=O)c1ccccc1) + H+ + N2H4; catalysed by metamitron amidohydrolase (EC 3.5.1.-); via [Methyl benzoylformate acetylhydazone]; reference: Engelhardt,G.; Ziegler,W.; Wallnofer, P.R.; Jarczyk, H.J.;Oehlmann, L. Degradation of the Triazone Herbicide Metamitron by Arthrobacter sp. DSM 20389. Journal of Agriculture and Food Chemistry, 30: 278-282 (1982).
Comments:
This rule handles the hydrolysis of a 1,2,4-triazinone derivative to the corresponding hydrazone. A second hydrolysis step eliminates the amine or hydrazine at the 4 position to yield the hydrazonoethanoate derivative.
Enzymes whose known reactions match this rule in silico (enviLink): metamitron amidohydrolase (EC 3.5.1.-).

Rule bt0404: 1,2,4-Triazinone derivative -> Hydrazonoethanoate derivative.